Glycine biosynthesis in Escherichia coli O9:H4 (strain HS)

Class: Amino-acid biosynthesis

Sub-pathway: glycine from L-serine
Step 1 of 1: Serine hydroxymethyltransferase, gene glyA (EcHS_A2704), UniProt A8A359, EC 2.1.2.1
  (6R)-5,10-methylene-5,6,7,8-tetrahydrofolate + glycine + H2O = (6S)-5,6,7,8-tetrahydrofolate + L-serine [RHEA:15481]
  Cofactors: pyridoxal 5'-phosphate
  Location: Cytoplasm
  Evidence for the pathway: by sequence model
